Mycophenolic acid O-acyl-glucuronide (cpd31072) in ModelSEED biochemistry

formula C23H27O12, charge -1, mass 496.1581; SMILES COc1c(C)c2c(c(O)c1C/C=C(\C)CCC(=O)O[C@@H]1O[C@H](C(=O)[O-])[C@@H](O)[C@H](O)[C@H]1O)C(=O)OC2; InChIKey QBMSTEZXAMABFF-UEARNRKISA-M

Synonyms: 1-O-[(4E)-6-(4-hydroxy-6-methoxy-7-methyl-3-oxo-1,3-dihydro-2-benzofuran-5-yl)-4-methylhex-4-enoyl]-beta-D-glucopyranuronate; AcMPAG(1-); mycophenolic acid O-acyl-beta-D-glucuronide; mycophenolic acid O-acyl-glucuronide anion; mycophenolic acid acyl glucuronide(1-); mycophenolic acid acyl-glucuronide(1-); mycophenolic acid-O-acyl-beta-D-glucopyranuronoside(1-)

KEGG C20383; MetaCyc CPD-14602; ChEBI 66982

Formed in:
- UDPglucuronate + Mycophenolate <=> UDP + Mycophenolic acid O-acyl-glucuronide (rxn46064)
Consumed in:
- H2O + Mycophenolic acid O-acyl-glucuronide => H+ + Glucuronate + Mycophenolate (rxn40028, EC 3.1.1.93)